Reaction: ATP + 2-Deoxy-2-fluoro-D-glucose <-> ADP + 2-Deoxy-2-fluoro-D-glucose 6-phosphate (SABIO-RK)

Bos taurus: hexokinase (EC 2.7.1.1).
  - ATP + 2-Deoxy-2-fluoro-D-glucose => 2-Deoxy-2-fluoro-D-glucose 6-phosphate + ADP; rate law Michaelis-Menten; recombinant; pH 7.4, 25 °C; concentration(ATP) 0.005 M, Km(2-Deoxy-2-fluoro-D-glucose) 5.1e-05 to 6.2e-05 M, concentration(2-Deoxy-2-fluoro-D-glucose) 1.6e-05 to 0.004 M
Rattus norvegicus: hexokinase (EC 2.7.1.1).
  - ATP + 2-Deoxy-2-fluoro-D-glucose => ADP + 2-Deoxy-2-fluoro-D-glucose 6-phosphate; rate law Michaelis-Menten; recombinant; pH 7.4, 25 °C; concentration(2-Deoxy-2-fluoro-D-glucose) 1.6e-05 to 0.004 M, concentration(ATP) 0.005 M, Km(2-Deoxy-2-fluoro-D-glucose) 6.8e-05 to 7.7e-05 M
  - 2-Deoxy-2-fluoro-D-glucose + ATP => 2-Deoxy-2-fluoro-D-glucose 6-phosphate + ADP; rate law Michaelis-Menten; recombinant; pH 7.4, 25 °C; concentration(ATP) 0.005 M, Km(2-Deoxy-2-fluoro-D-glucose) 0.000166 to 0.000174 M, concentration(2-Deoxy-2-fluoro-D-glucose) 1.6e-05 to 0.004 M